2-Oxo-5-methylthiopentanoic acid
KEGG compound C17211
Also called: 5-(Methylthio)-2-oxo-pentanoic acid

[Properties]
* Formula: C6H10O3S
* Exact mass: 162.0351
* Mol weight: 162.21

[Reactions]
* 3-(2'-Methylthio)ethylmalic acid + NAD+ <=> 2-Oxo-5-methylthiopentanoic acid + CO2 + NADH + H+ (R08621, EC 1.1.1.-)
* 2-Oxo-5-methylthiopentanoic acid + L-Amino acid <=> Homomethionine + 2-Oxo acid (R08622, EC 2.6.1.-)
* 2-Oxo-5-methylthiopentanoic acid + Acetyl-CoA + H2O <=> 2-(3'-Methylthio)propylmalic acid + CoA (R08623, EC 2.3.3.17)

[Pathways]
* Glucosinolate biosynthesis (map00966)
* Biosynthesis of secondary metabolites (map01110)
* 2-Oxocarboxylic acid metabolism (map01210)

[Classification]
* Lipids > FA  Fatty acyls > FA01 Fatty Acids and Conjugates > FA0106 Oxo fatty acids

[Cross-references]
* PubChem: 96023619
* ChEBI: 50260
* KNApSAcK: C00007476
* J-GLOBAL: J2.805.979E
